Causal activity model. Organism: Mus musculus.

1. receptor ligand activity, enabled by Nrg1 [PMID 28822966, PMID 8702723]
   occurs in: extracellular region [PMID 28822966, PMID 8702723]
   part of: ERBB4-ERBB4 signaling pathway [PMID 28822966, PMID 8702723]
   directly positively regulates (+) step 2 (Erbb4 neuregulin receptor activity) [PMID 28822966]

2. neuregulin receptor activity, enabled by Erbb4 [PMID 28822966, PMID 8702723]
   occurs in: plasma membrane [PMID 8702723]
   part of: ERBB4-ERBB4 signaling pathway [PMID 28822966, PMID 8702723]

Gene products: Erbb4, Nrg1

Model: ERBB4-ERBB4 signaling pathway 2 (Mouse)
Sourced From: R-HSA-1236394 and R-HSA-1250220